cob(III)alamin (cpd31979) in ModelSEED biochemistry

formula C62H88CoN13O14P, charge 0, mass 1329.36; SMILES CC1=C2[N]3[C@@H]4[C@H](CC(N)=O)[C@@]2(C)CCC(=O)NC[C@@H](C)OP(=O)([O-])O[C@H]2[C@@H](O)[C@H](O[C@@H]2CO)n2c[n+](c5cc(C)c(C)cc52)[Co-2]325<-[N]3=C1[C@@H](CCC(N)=O)C(C)(C)C3=CC1=[N+]2C(=C(C)C2=[N+]5[C@]4(C)[C@@](C)(CC(N)=O)[C@@H]2CCC(N)=O)[C@@](C)(CC(N)=O)[C@@H]1CCC(N)=O; InChIKey NSLAUEAQDBERRV-DSRCUDDDSA-L

Synonyms: alpha-(5,6-dimethylbenzimidazolyl)cobamide; cobalamin(III)

MetaCyc CPD-17105

Formed in:
- S-Adenosyl-L-methionine + Methylcobalamin + 32,33,34,35-bacteriohopanetetrol <=> L-Methionine + 5'-Deoxyadenosine + cob(III)alamin + 2-methylbacteriohopane-32,33,34,35-tetrol (rxn48104)
- S-Adenosyl-L-methionine + Methylcobalamin + 5'''-demethylclorobiocin <=> L-Methionine + 5'-Deoxyadenosine + Clorobiocin + cob(III)alamin (rxn60179)
Consumed in:
- L-Methionine + 5'-Deoxyadenosine + cob(III)alamin + 2-methyltetrahymanol => S-Adenosyl-L-methionine + Tetrahymanol + Methylcobalamin (rxn43353)
- L-Methionine + 5'-Deoxyadenosine + cob(III)alamin + 2-methyldiplopterol => S-Adenosyl-L-methionine + 22-Hopanol + Methylcobalamin (rxn45485)